# (R)-3-hydroxybutyrate
Type: small molecule
Organism: Homo sapiens
Identifier: CHEBI:10983

Curated causal relations that act on it:
BDH2 (Dehydrogenase/reductase SDR family member 6) down-regulates the quantity of (R)-3-hydroxybutyrate (small molecule) by chemical modification.
  Evidence (PMID 16380372; Homo sapiens): Human DHRS6 is a previously uncharacterized member of the short chain dehydrogenases/reductase family and displays significant homologies to bacterial hydroxybutyrate dehydrogenases. Substrate screening reveals sole NAD+-dependent conversion of (R)-hydroxybutyrate to acetoacetate with Km values of about 10 mm, consistent with plasma levels of circulating ketone bodies in situations of starvation or ketoacidosis.